MNXR137116: 2-Methylpropanamine transport via proton antiport

Reaction: PMF [side 1] + 2-methylpropan-1-amine [side 2] = PMF [side 2] + 2-methylpropan-1-amine [side 1]
Mass and charge balanced. Transport between compartments.

The same reaction in each source database:
- ModelSEED rxn12607 (2-Methylpropanamine transport via proton antiport): H+ [inside] + Isobutylamine [outside] = H+ [outside] + Isobutylamine [inside]
